SynGO synapse annotation of Tacr1
Organism: Rattus norvegicus
Type: Gene Ontology causal activity model
Rationale: EM imaging showed both substance P (SP, gene TAC1) and substance P receptor (SPR, gene TACR1) were localized at synapses, but not exclusive to synapses. Figure 2d,e: Electron microscopic double labeling of SP and SPR showed localization to GABAergic synapses in the superficial dorsal horn. SP was observed at presynaptic dense core vesicles (DCV), but not at synaptic vesicles. SPR was observed throughout the postsynaptic site. Based on the known transmembrane topology of this protein, "integral component of ... membrane" term was selected.. Experimental description: M&M: "The studies were performed on male Sprague-Dawley rats"
Gene products: Tacr1

Annotated activities:
1. activity of Tacr1 [electron microscopy, immunodetection assay: PMID 7508118]
   occurs in: postsynaptic membrane (part of spinal cord) [PMID 7508118]